Pathway: menaquinone biosynthesis
Organism: Corynebacterium jeikeium (strain K411)

Class: Quinol/quinone metabolism

Member: 2-succinyl-5-enolpyruvyl-6-hydroxy-3-cyclohexene-1-carboxylate synthase, gene menD (jk1868), UniProt Q4JT09, EC 2.2.1.9
  isochorismate + 2-oxoglutarate + H(+) = 5-enolpyruvoyl-6-hydroxy-2-succinyl-cyclohex-3-ene-1-carboxylate + CO2 [RHEA:25593]
  Cofactors: Mg(2+), Mn(2+), thiamine diphosphate
  Evidence for the pathway: by sequence model
